Selenocysteinyl-tRNA(Sec) biosynthesis in Delftia acidovorans (strain DSM 14801 / SPH-1)

Class: Aminoacyl-tRNA biosynthesis

Sub-pathway: L-seryl-tRNA(Sec) from L-serine and tRNA(Sec)
Step 1 of 1: Serine--tRNA ligase, gene serS (Daci_1908), UniProt A9BYK5, EC 6.1.1.11
  tRNA(Ser) + L-serine + ATP = L-seryl-tRNA(Ser) + AMP + diphosphate + H(+) [RHEA:12292]
  tRNA(Sec) + L-serine + ATP = L-seryl-tRNA(Sec) + AMP + diphosphate + H(+) [RHEA:42580]
  Location: Cytoplasm
  Function: Catalyzes the attachment of serine to tRNA(Ser). Is also able to aminoacylate tRNA(Sec) with serine, to form the misacylated tRNA L-seryl-tRNA(Sec), which will be further converted into selenocysteinyl-tRNA(Sec).
  Evidence for the pathway: by sequence model
